Pathway: CTP biosynthesis via de novo pathway
Organism: Coxiella burnetii (strain RSA 331 / Henzerling II)

Class: Pyrimidine metabolism

Sub-pathway: CTP from UDP
Step 2 of 2: CTP synthase, gene pyrG (COXBURSA331_A1872), UniProt A9N9V5, EC 6.3.4.2
  UTP + L-glutamine + ATP + H2O = CTP + L-glutamate + ADP + phosphate + 2 H(+) [RHEA:26426]
  L-glutamine + H2O = L-glutamate + NH4(+) [RHEA:15889]
  UTP + NH4(+) + ATP = CTP + ADP + phosphate + 2 H(+) [RHEA:16597]
  Regulation: Allosterically activated by GTP, when glutamine is the substrate; GTP has no effect on the reaction when ammonia is the substrate. The allosteric effector GTP functions by stabilizing the protein conformation that binds the tetrahedral intermediate(s) formed during glutamine hydrolysis. Inhibited by the product CTP, via allosteric rather than competitive inhibition.
  Function: Catalyzes the ATP-dependent amination of UTP to CTP with either L-glutamine or ammonia as the source of nitrogen. Regulates intracellular CTP levels through interactions with the four ribonucleotide triphosphates.
  Evidence for the pathway: by sequence model
